EC 4.2.99.18: DNA-(apurinic or apyrimidinic site) lyase (BRENDA) (part 18 of 21)
Reaction: the C-O-P bond 3' to the apurinic or apyrimidinic site in DNA is broken by a beta-elimination reaction, leaving a 3'-terminal unsaturated sugar and a product with a terminal 5'-phosphate

pH range:
- 5.5-9 (about 40% of activity maximum at pH 5.5 and pH 9.0); Phaseolus coccineus [Thibodeau 1977]
- 6-8.5 (endonuclease activity); African swine fever virus [Redrejo-Rodriguez 2006]
- 6-9 (activity range, profile overview); Helicobacter pylori [Turgimbayeva 2018]
- 6.2-8.1 (pH 6.2 and pH 8.1: 50% of activity maximum, activity against OsO4-treated DNA); Escherichia coli [Katcher 1983]
- 6.5-10.5 (pH 6.5: about 25% of activity maximum, pH 10.5: about 20% of activity maximum); Mus musculus [Nes 1980b]
- 6.5-9; Desulfotomaculum nigrificans [Sako 1984]
- 6.7-9 (activity range); Homo sapiens [Dyrkheeva 2016]
- 7-8; Leishmania major [Vidal 2007]
- 7-9 (pH 7 and pH 9: 50% of maximum activity); Rattus norvegicus [Thibodeau 1980a]
- 7.2-7.8 (pH 7.2 and pH 7.8: 50% of activity maximal, activity against apyrimidinic and apurinic sites); Escherichia coli [Katcher 1983]
- 7.3-9.5 (pH 7.3: about 50% of maximal activity, pH 9.5: about 45% of maximal ativity, glycosylase/lyase activity is very similar to that of the glycosylase activity alone); Methanocaldococcus jannaschii [Gogos 1999]
- 7.4-8.6 (about 80% of activity maximum at pH 7.4 and pH 8.2, 62% of maximum activity at pH 8.6); Bacillus subtilis [Inoue 1978]
- 7.5-10 (pH 7.5: about 50% of maximal activity, pH 10.0: about 50% of maximal activity); Archaeoglobus fulgidus [Chung 2001]
- 7.5-8.3 (pH 7.5: 50% of maximal activity, pH 8.3: activity maximum); Homo sapiens [Shaper 1982]
- 8-9 (50% of activity maximum, endonuclease D1, D2 and D3); Saccharomyces cerevisiae [Armel 1984]

Temperature optimum:
- 20 °C; Triticum aestivum [Joldybayeva 2014]
- 22 °C (assay at); Homo sapiens [Mundle 2009]
- 23 °C (electrophoretic mobility shift assay); Homo sapiens [Peddi 2006]
- 25 °C (assay at); Saccharomyces cerevisiae, Escherichia coli, Homo sapiens [Dyakonova 2015, Dyakonova 2018, Kuznetsov 2015, Miroshnikova 2016, Kuznetsov 2016, Kuznetsova 2018b]
- 25 °C (nuclease assay); Neisseria meningitidis [Carpenter 2007]
- 30 °C; Helicobacter pylori [Turgimbayeva 2018]
- 30 °C (assay at); Homo sapiens [Zawahir 2009]
- 37 °C (3'-exonuclease activity assay); Homo sapiens [Liu 2007]
- 37 °C (AP endonuclease activity assay); Homo sapiens [Lam 2006]
- 37 °C (AP endonuclease assay); Homo sapiens [Wong 2007]
- 37 °C (AP endonuclease assay and 3'-5' exonuclease assay); African swine fever virus [Redrejo-Rodriguez 2006]
- 37 °C (AP-endonuclease assay); Homo sapiens, Bos taurus [Chattopadhyay 2006]
- 37 °C (activity assay); Homo sapiens, Leishmania major [Sidorenko 2007, Vidal 2007]
- 37 °C (activity assay, oligonucleotide cleavage assay, endonuclease and 3'-phosphodiesterase activity is measured); Saccharomyces cerevisiae [Ho 2007]
- 37 °C (assay at); Escherichia coli, Homo sapiens, Mus musculus, Bos taurus, Leishmania major, Human alphaherpesvirus 1, Mycobacterium tuberculosis [Hatahet 1994, Shaper 1982, Nes 1980b, Henner 1987, Tom 2001, Dyrkheeva 2008, Guay 2008, Zhao 2008, Berquist 2008, Mantha 2008, Garcin 2008, Castillo-Acosta 2009, Bogani 2008, Ilina 2018, Guerreiro 2016, Kotera 2015, Kladova 2018, Kuznetsova 2018a, Beaver 2015, Khanam 2015]
- 37 °C (exonuclease assay); Homo sapiens [Dyrkheeva 2006]
- 37 °C (incision assay using synthetic oligonucleotides); Homo sapiens [Kanno 2007]
- 40 °C; Phaseolus coccineus [Thibodeau 1977]
- 50 °C (assay at); Archaeoglobus fulgidus [Chung 2001]
- 50 °C (protein-DNA binding assay); Lactiplantibacillus plantarum, Escherichia coli, Thermoplasma volcanium [Kaneda 2006]
- 55 °C; Desulfotomaculum nigrificans [Sako 1984]
- 60 °C; Geobacillus stearothermophilus [Bibor 1978]
- 60 °C (assay at); Sulfolobus islandicus [Yan 2017]
- 60 °C (since the Tm-value of the DNA substrates (39-mer) is 74°C, the activity above 60°C is not convincible. The actual optimum temperature of the enzyme might be higher than 60°C); Archaeoglobus fulgidus [Chung 2001]
- 65 °C (DNA-binding assay); Pyrococcus abyssi [Hecker 2007]
- 72 °C (AP-endonuclease assay); Pyrococcus abyssi [Hecker 2007]

Temperature range:
- 10 °C (10°C: about 15% of activity maximum, 60°C: about 35% of activity maximum); Phaseolus coccineus [Thibodeau 1977]
- 30-42 °C (activity range); Homo sapiens [Dyrkheeva 2016]
- 35 °C (35°C: about 35% of activity maximum, 65°C: about 25% of activity maximum); Desulfotomaculum nigrificans [Sako 1984]
- 37-50 °C (the enzyme is 6fold more active at 50°C than at 37°C, glycosylase/lyase activity is very similarto that of the glycosylase activity alone); Methanocaldococcus jannaschii [Gogos 1999]
- 40 °C (ExoIII rapidly loses activity with preheating at more than 40°C, and almost completely lose it at 55°C); Escherichia coli [Kaneda 2006]
- 40 °C (TvoExo gradually loses AP endonuclease activity at more than 40°C, but it retaines about 20% of activity at 80°C); Thermoplasma volcanium [Kaneda 2006]
- 40-80 °C (40°C: about 60% of maximal activity, 80°C: about 70% of maximal activity); Archaeoglobus fulgidus [Chung 2001]
- 45 °C (LplExo does not cleave AP-DNA after preheating at more than 45°C); Lactiplantibacillus plantarum [Kaneda 2006]
- 80 °C (activity range, profile overview); Helicobacter pylori [Turgimbayeva 2018]

pI:
- 10; Homo sapiens [Ikeda 1998]
- 10 (calculated from DNA sequence); Mus musculus [Sarker 1998]
- 7.4 (pH range 6-9); Homo sapiens [Shaper 1982]
- 7.5 (calculated); Triticum aestivum [Joldybayeva 2014]
- 8 (calculated from DNA sequence); Mus musculus [Sarker 1998]
- 9.9 (calculated from DNA sequence); Homo sapiens [Hilbert 1997]

pH stability:
- lowering the pH to 4.5 simply protonated H309 and makes it unsuitable for metal binding; Homo sapiens [Lipton 2008]

Thermal stability:
- thermostability of the enzyme is the highest near 0.5 M NaCl; Archaeoglobus fulgidus [Chung 2001]
- 40 °C (half-life: 15 min); Phaseolus coccineus [Thibodeau 1977]
- 40 °C (half-life: 3.5 min); Mus musculus [Nes 1980a]
- 40 °C (half-life: 7 min); Escherichia coli [Gossard 1978]
- 42 °C (5 min, 70% loss of activity); Escherichia coli, Tequatrovirus T4 [Nakabeppu 1981]
- 45 °C (half-life: 9 min); Rattus norvegicus [Thibodeau 1980a]
- 45 °C (half-life: cytoplasmic enzyme and nuclear membrane enzyme: 25 min, non-histone enzyme: 2.5 min, nuclear sap enzyme: stable); Rattus norvegicus [Thibodeau 1980b]
- 50 °C (3 h, activity is decreased by one-third); Methanocaldococcus jannaschii [Gogos 1999]
- 60 °C (half-life: 55 min, 60 min in presence of bovine serum albumin); Desulfotomaculum nigrificans [Sako 1984]
- 60 °C (with 0.4% bovine serum albumin stable for 120 min); Geobacillus stearothermophilus [Bibor 1978]
- 78 °C (Tm-value for mutant enzyme W69F); Pyrobaculum aerophilum [Lingaraju 2009]
- 80 °C (15 min, no notable effect on catalytic activity); Pyrobaculum aerophilum [Sartori 2004]
- 80 °C (pH 7.5 (20 mM TrisCl buffer), denatured irreversibly above 80°C); Archaeoglobus fulgidus [Chung 2001]
- 84 °C (Tm-value for mutant enzyme D172Q); Pyrobaculum aerophilum [Lingaraju 2009]
- 86 °C (Tm-value for mutant enzyme Q31S); Pyrobaculum aerophilum [Lingaraju 2009]
- 87 °C (Tm-value for mutant enzyme Q31E/D218S); Pyrobaculum aerophilum [Lingaraju 2009]
- 87 °C (Tm-value for mutant enzyme W222A); Pyrobaculum aerophilum [Lingaraju 2009]
- 88 °C (Tm-value for mutant enzyme W222F); Pyrobaculum aerophilum [Lingaraju 2009]
- 93 °C (Tm-value for wild-type enzyme); Pyrobaculum aerophilum [Lingaraju 2009]
- 93 °C (the enzyme is thermally stable, denaturing at 93 °C); Methanocaldococcus jannaschii [Gogos 1999]

Stability:
- bovine serum albumin protects against heat inactivation; Desulfotomaculum nigrificans [Sako 1984]
- Escherichia coli enzyme is more sensitive to SDS, sodium deoxycholate or urea than the Bacillus stearothermophilus enzyme; Geobacillus stearothermophilus [Bibor 1978]
- Mg2+ ions stabilize the protein structure and the enzyme-substrate complex; Homo sapiens [Miroshnikova 2016]
- stable up to 2% Triton X-100; Geobacillus stearothermophilus [Bibor 1978]
- under base excision repair conditions, the REF1 domain of APE1 influences the stability of both the enzyme-substrate and enzyme-product complexes, as well as the isomerization rate, but does not affect the rates of initial complex formation or catalysis; Homo sapiens [Timofeyeva 2009]

Storage:
- -20°C, stable for several months in 100 mM potassium phosphate, 50% glycerol pH 6.6; Escherichia coli [Kuo 1992]
- -20°C, stable for several years; Escherichia coli [Asahara 1989]
- -70°C, 50% glycerol, stable for more than 1 year; Bos taurus [Henner 1987]
- -80°C, pH 8.0, 1 mM EDTA, 0.05% Triton X-100, 0.5 mM dithiothreitol, 10 mM KCl, 3 months; Mus musculus [Tomkinson 1988]
- 0-4°C, 10 months, 50% loss of activity; Homo sapiens [Shaper 1982]
- 4°C, stable for more than 2 months; Bos taurus [Henner 1987]

Crystal structure:
- combination of dialysis and seeding techniques, sitting drop vapor diffusion method; Escherichia coli [Kuo 1992]
- crystal structure of the enzyme and that of its complex with 8-oxo-guanosine at 1.0 and 1.7 A resolution, respectively, are grown by sitting drops method; Pyrobaculum aerophilum [Lingaraju 2005]
- Crystals are grown by vapor diffusion. The 1.10-A resolution DNA-free and the 2.45-A resolution DNA-substrate complex structures capture substrate stabilization by Arg37 and reveal a distorted Zn3-ligand arrangement that reverts, after catalysis, to an ideal geometry suitable to hold rather than release cleaved DNA product. Coordinates and structure factors for the three structures (E261Q-phosphate, E261Q-AP DNA and Y72A-AP DNA) have been deposited with accession codes 2NQH, 2NQJ and 2NQ9; Escherichia coli [Garcin 2008]
- crystals are produced in hanging drops, the structure is solved at a resolution of 2.5 A; Leishmania major [Vidal 2007]
- crystals of zApe (74 mg/ml in 10 mM HEPES, pH 7.5 buffer) are grown by hanging drop vapor diffusion at 20°C using 200 mM ammonium acetate, 100 mM Bis-Tris pH 5.5, 7% PEG 3350, 2% glycerol and 0.8 mM lead acetate as the precipitating solution. The structure is solved at a resolution of 49.15-2.3 A; Danio rerio [Georgiadis 2008]
- hanging-drop, vapor-diffusion method at 12°C. A single crystal of the mutant enzyme K129Q in complex with a 15-mer duplex DNA oligonucleotide containing 8-oxoG paired with C is used to collect a 2.7 A data; Methanocaldococcus jannaschii [Faucher 2010]
- molecular modeling of inhibitors to crystal structure, PDB entry 1DE8; Homo sapiens [Srinivasan 2012]
- molecular modeling of structure, based on the homology to the human enzyme; Triticum aestivum [Joldybayeva 2014]
- mutant C65A hApe1 protein is diluted to 10 mg/ml in 10 mM HEPES pH 7.5 and then crystallized by hanging drop vapor diffusion using 10 mM MES pH 6.0, 7.5 mM Sm(OAc)3, 4% dioxane, 10-20% PEG 8000 as the precipitating solution at 20°C. The structure is solved at a resolution of 33.0-1.9 A; Homo sapiens [Georgiadis 2008]
- purified enzyme, sitting drop vapor diffusion method, a single crystal is obtained from 0.1 M bicine, pH 9.0, with 20% PEG 6000, at 16°C, X-ray diffraction structure determination and analysis, molecular replacement using the structure of Bacillus subtilis AP endonuclease ExoA (PDB ID 5CFE) as template; Sulfolobus islandicus [Yan 2017]
- structures are deposited into the Brookhaven Protein Data Bank under the accession numbers 2IVN, 2IVO and 2IVP, structure is solved to 3.0 A and further refined to 1.6 A; Pyrococcus abyssi [Hecker 2007]
- the crystal structure of NMB2082/NApe is solved at a 1.5 A resolution; Neisseria meningitidis [Carpenter 2007]
- to 1.6 A resolution; Geobacillus kaustophilus [Asano 2011]
- to 1.92 A resolution with a single Mg2+ ion in the active site. The structure reveals ideal octahedral coordination of Mg2+ via two carboxylate groups and four water molecules. One residue that coordinates Mg2+ directly and two that bind inner-sphere water molecules are strictly conserved in the DNase I superfamily; Homo sapiens [Manvilla 2013]
- V217G variant is crystallized with decamer dsDNA molecule, and the three-dimensional structure is determined to 1.7 A resolution; Archaeoglobus fulgidus [Schmiedel 2009]
- X-ray diffraction analysis of APE1 complexes with oligomeric DNA-duplexes (11 or 15 bp) containing an AP site. There is only one bivalent metal ion in the APE1 active site present in the crystal formed at pH 4.6. In the structure produced at pH 7.5, i.e. under conditions optimal for endonuclease activity, two metal ions are located in the active site of the enzyme; Homo sapiens [Dyrkheeva 2016]

Cloning:
- adenoviruses full-length APE1/Ref-1 (AdAPE1/Ref-1) is generated by homologous recombination in human embryonic kidney 293 cells. Human umbilical vein endothelial cells are infected with 200 multiplicity of infection; Homo sapiens [Park 2008]
- apn-1 gene of Caenorhabditis elegans expresses AP endonuclease activity in yeast mutants; Caenorhabditis elegans [Shatilla 2005]
- Apn2; Saccharomyces cerevisiae [Unk 2000]
- chromosomal DNA is isolated from Bacillus subtilis, and competent cells are prepared and transformed with plasmid or chromosomal DNA. nfo mutant strains are constructed; Bacillus subtilis [Ibarra 2008]
- DNA constructs encoding mutant Endo IV enzymes are generated with the megaprimer PCR technique47 using a wild-type nfo gene sequence as template. The PCR products are purified, digested and subcloned in pET24. Hexahistidine-tagged wild-type Endo IV and mutants are subcloned in vector pET28a. The double mutants (Y72A/E261Q and R37A/E261Q) are obtained by Megaprimer mutagenesis on the E261Q mutant followed by subcloning of the PCR product in frame with an N-terminal His6-sequence in pET28a. Wild-type and mutant enzymes are produced and purified using an nfo-negative strain BW565DE3 transformed with pET24-Endo IV constructs; Escherichia coli [Garcin 2008]
- ectopical expression of FLAG-tagged wild-type APE1 and mutants K27Q or H309N in HEK-293T cell with downregulated endogenous APE1; Homo sapiens [Roychoudhury 2017]
- exo-3 gene of Caenorhabditis elegans expresses AP endonuclease activity in yeast mutants; Caenorhabditis elegans [Shatilla 2005]
- expressed in Escherichia coli; Archaeoglobus fulgidus, Methanocaldococcus jannaschii [Schmiedel 2009, Gogos 1999]
- expressed in Escherichia coli BL21(DE3) cells; Homo sapiens, Escherichia coli [Kim 2010, Li 2010, Zhang-Akiyama 2009, Barnes 2009]
- expressed in Escherichia coli Rosetta cells; Homo sapiens [Bapat 2010]
- expressed in Escherichia coli Rosetta(DE3) cells; Pyrococcus furiosus [Kiyonari 2009]
- expressed in Escherichia coli strain BH110; African swine fever virus [Redrejo-Rodriguez 2009]
- expression in Escherichia coli; Geobacillus kaustophilus, Homo sapiens, Toxoplasma gondii, Pyrobaculum aerophilum, Mus musculus, Triticum aestivum [Asano 2011, Yu 2010, Kanazhevskaya 2010, Onyango 2011, Lingaraju 2009, Sartori 2004, Lingaraju 2005, Adhikari 2012, Joldybayeva 2014]
- expression in Sf9 cell; Cricetulus griseus [Borjigin 2010]

References:
[Nakabeppu 1981] Nakabeppu, Y.; Sekiguchi, M. Physical association of pyrimidine dimer DNA glycosylase and apurinic/apyrimidinic DNA endonuclease essential for repair of ultraviolet-damaged DNA (1981), Proc. Natl. Acad. Sci. USA, 78, 2742-2746.
[Hatahet 1994] Hatahet, Z.; Kow, Y.W.; Purmal, A.A.; Cunningham, R.P.; Wallace, S.S. New substrates for old enzymes. 5-Hydroxy-2'-deoxycytidine and 5-hydroxy-2'-deoxyuridine are substrates for Escherichia coli endonuclease III and formamidopyrimidine DNA N-glycosylase, while 5-hydroxy-2'-deoxyuridine is a substrate for uracil DNA N-glycosylase (1994), J. Biol. Chem., 269, 18814-18820.
[Thibodeau 1980a] Thibodeau, L.; Bricteux, S.; Verly, W.G. Purification and properties of the major apurinic/apyrimidinic endodeoxyribonuclease of rat-liver chromatin (1980), Eur. J. Biochem., 110, 379-385.
[Thibodeau 1980b] Thibodeau, L.; Verly, W.G. Cellular localization of the apurinic/apyrimidinic endodeoxyribonucleases in rat liver (1980), Eur. J. Biochem., 107, 555-563.
[Thibodeau 1977] Thibodeau, L.; Verly, W.G. Purification and properties of a plant endonuclease specific for apurinic sites (1977), J. Biol. Chem., 252, 3304-3309.
[Tomkinson 1988] Tomkinson, A.E.; Bonk, R.T.; Linn, S. Mitochondrial endonuclease activities specific for apurinic/apyrimidinic sites in DNA from mouse cells (1988), J. Biol. Chem., 263, 12532-12537.
[Sako 1984] Sako, Y.; Uchida, A.; Kadota, H. Isolation and characterization of an apurinic endodeoxyribonuclease from the anaerobic thermophile Desulfotomaculum nigrificans (1984), J. Gen. Microbiol., 130, 1525-1534.
[Gossard 1978] Gossard, F.; Verly, W.G. Properties of the main endonucleases specific for apurinic sites of Escherichia coli (endonuclease VI) (1978), Eur. J. Biochem., 82, 321-332.
[Nes 1980a] Nes, I.F. Purification and properties of a mouse-cell DNA-repair endonuclease which recognizes lesions in DNA induced byy ultraviolet light, depurination, gamma-rays and OsO4 treatment (1980), Eur. J. Biochem., 112, 161-168.
[Bibor 1978] Bibor, V.; Verly, W.G. Purification and properties of endonuclease specific for apurinic sites of Bacillus stearothermophilus (1978), J. Biol. Chem., 253, 850-855.
[Inoue 1978] Inoue, T.; Kada, T. Purification and properties of a Bacillus subtilis endonuclease specific for apurinic sites in DNA (1978), J. Biol. Chem., 253, 8559-8563.
[Shaper 1982] Shaper, N.L.; Grafstrom, R.H.; Grossman, L. Human placental apurinic/apyrimidinic endonuclease. Its isolation and characterization (1982), J. Biol. Chem., 257, 13455-13458.
[Katcher 1983] Katcher, H.L.; Wallace, S.S. Characterization of Escherichia coli x-ray endonuclease, endonulease II (1983), Biochemistry, 22, 4071-4081.
[Armel 1984] Armel, P.R.; Wallace, S.S. DNA repair in Saccharomyces, purification and characterization of apurinic endonuleases (1984), J. Bacteriol., 160, 895-902.
[Nes 1980b] Nes, I.F. Purification and characterization of an endonuclease specific for sites in DNA from a permanently established mouse palsmocytoma cell line (1980), Nucleic Acids Res., 8, 1575-1589.
[Henner 1987] Henner, W.D.; Kiker, N.P.; Jorgensen, T.J.; Munck, J.N. Purification and amino-terminal amino acid sequence of an apurinic/apyrimidinic endonuclease from calf thymus (1987), Nucleic Acids Res., 15, 5529-5544.
[Asahara 1989] Asahara, H.; Wistort, P.M.; Bank, J.F.; Bakerian, R.H.; Cunningham, R.P. Purification and characterization of Escherichia coli endonuclease III from the cloned m gene (1989), Biochemistry, 28, 4444-4449.
[Kuo 1992] Kuo, C.F.; McRee, D.E.; Cunningham, R.P.; Tainer, J.A. Crystallization and crystallographic characterization of the iron-sulfur-containing DNA-repair enzyme endonuclease III form Escherichia coli (1992), J. Mol. Biol., 227, 347-351.
[Hilbert 1997] Hilbert, T.P.; Chaung, W.; Boorstein, R.J.; Cunningham, R.P.; Teebor, G.W. Cloning and expression of the cDNA encoding the human homolog of the DNA repair enzyme, Escherichia coli endonuclease III (1997), J. Biol. Chem., 272, 6733-6740.
[Ikeda 1998] Ikeda, S.; Biswas, T.; Roy, R.; Izumi, T.; Boldogh, I.; Kurosky, A.; Sarker, A.H.; Seki, S.; Mitra, S. Purification and characterization of human NTH1, a homolog of Escherichia coli endonuclease III. Direct identification of Lys-212 as the active nucleophilic residue (1998), J. Biol. Chem., 273, 21585-21593.
[Sarker 1998] Sarker, A.H.; Ikeda, S.; Nakano, H.; Terato, H.; Ide, H.; Imai, K.; Akiyama, K.; Tsutsui, K.; Bo, Z.; Kubo, K.; Yamamoto, K.; Yasui, A.; Yoshida, M.C.; Seki, S. Cloning and characterization of a mouse homologue (mNthl1) of Escherichia coli endonuclease III (1998), J. Mol. Biol., 282, 761-774.
[Tom 2001] Tom, S.; Ranalli, T.A.; Podust, V.N.; Bambara, R.A. Regulatory roles of p21 and apurinic/apyrimidinic endonuclease 1 in base excision repair (2001), J. Biol. Chem., 276, 48781-48789.
[Unk 2000] Unk, I.; Haracska, L.; Johnson, R.E.; Prakash, S.; Prakash, L. Apurinic endonuclease activity of yeast Apn2 protein (2000), J. Biol. Chem., 275, 22427-22434.
[Shatilla 2005] Shatilla, A.; Leduc, A.; Yang, X.; Ramotar, D. Identification of two apurinic/apyrimidinic endonucleases from Caenorhabditis elegans by cross-species complementation (2005), DNA Repair, 4, 655-670.
[Dyrkheeva 2006] Dyrkheeva, N.S.; Lomzov, A.A.; Pyshnyi, D.V.; Khodyreva, S.N.; Lavrik, O.I. Efficiency of exonucleolytic action of apurinic/apyrimidinic endonuclease 1 towards matched and mismatched dNMP at the 3 terminus of different oligomeric DNA structures correlates with thermal stability of DNA duplexes (2006), Biochim. Biophys. Acta, 1764, 699-706.
[Kaneda 2006] Kaneda, K.; Ohishi, K.; Sekiguchi, J.; Shida, T. Characterization of the AP endonucleases from Thermoplasma volcanium and Lactobacillus plantarum: Contributions of two important tryptophan residues to AP site recognition (2006), Biosci. Biotechnol. Biochem., 70, 2213-2221.
[Sidorenko 2007] Sidorenko, V.S.; Nevinsky, G.A.; Zharkov, D.O. Mechanism of interaction between human 8-oxoguanine-DNA glycosylase and AP endonuclease (2007), DNA Repair, 6, 317-328.
[Carpenter 2007] Carpenter, E.P.; Corbett, A.; Thomson, H.; Adacha, J.; Jensen, K.; Bergeron, J.; Kasampalidis, I.; Exley, R.; Winterbotham, M.; Tang, C.; Baldwin, G.S.; Freemont, P. AP endonuclease paralogues with distinct activities in DNA repair and bacterial pathogenesis (2007), EMBO J., 26, 1363-1372.
[Kanno 2007] Kanno, S.; Kuzuoka, H.; Sasao, S.; Hong, Z.; Lan, L.; Nakajima, S.; Yasui, A. A novel human AP endonuclease with conserved zinc-finger-like motifs involved in DNA strand break responses (2007), EMBO J., 26, 2094-2103.
[Liu 2007] Liu, Y.; Prasad, R.; Beard, W.A.; Kedar, P.S.; Hou, E.W.; Shock, D.D.; Wilson, S.H. Coordination of steps in single-nucleotide base excision repair mediated by apurinic/apyrimidinic endonuclease 1 and DNA polymerase beta (2007), J. Biol. Chem., 282, 13532-13541.
[Vidal 2007] Vidal, A.E.; Harkiolaki, M.; Gallego, C.; Castillo-Acosta, V.M.; Ruiz-Perez, L.M.; Wilson, K.; Gonzalez-Pacanowska, D. Crystal structure and DNA repair activities of the AP endonuclease from Leishmania major (2007), J. Mol. Biol., 373, 827-838.
[Ho 2007] Ho, R.; Rachek, L.I.; Xu, Y.; Kelley, M.R.; LeDoux, S.P.; Wilson, G.L. Yeast apurinic/apyrimidinic endonuclease Apn1 protects mammalian neuronal cell line from oxidative stress (2007), J. Neurochem., 102, 13-24.
[Redrejo-Rodriguez 2006] Redrejo-Rodriguez, M.; Garcia-Escudero, R.; Yanez-Munoz, R.J.; Salas, M.L.; Salas, J. African swine fever virus protein pE296R is a DNA repair apurinic/apyrimidinic endonuclease required for virus growth in swine macrophages (2006), J. Virol., 80, 4847-4857.
[Lam 2006] Lam, W.; Park, S.Y.; Leung, C.H.; Cheng, Y.C. Apurinic/apyrimidinic endonuclease-1 protein level is associated with the cytotoxicity of L-configuration deoxycytidine analogs (troxacitabine and beta-L-2,3-dideoxy-2,3-didehydro-5-fluorocytidine) but not D-configuration deoxycytidine analogs (2006), Mol. Pharmacol., 69, 1607-1614.
[Chattopadhyay 2006] Chattopadhyay, R.; Wiederhold, L.; Szczesny, B.; Boldogh, I.; Hazra, T.K.; Izumi, T.; Mitra, S. Identification and characterization of mitochondrial abasic (AP)-endonuclease in mammalian cells (2006), Nucleic Acids Res., 34, 2067-2076.
[Wong 2007] Wong, H.K.; Muftuoglu, M.; Beck, G.; Imam, S.Z.; Bohr, V.A.; Wilson, D.M. Cockayne syndrome B protein stimulates apurinic endonuclease 1 activity and protects against agents that introduce base excision repair intermediates (2007), Nucleic Acids Res., 35, 4103-4113.
[Hecker 2007] Hecker, A.; Leulliot, N.; Gadelle, D.; Graille, M.; Justome, A.; Dorlet, P.; Brochier, C.; Quevillon-Cheruel, S.; Le Cam, E.; van Tilbeurgh, H.; Forterre, P. An archaeal orthologue of the universal protein Kae1 is an iron metalloprotein which exhibits atypical DNA-binding properties and apurinic-endonuclease activity in vitro (2007), Nucleic Acids Res., 35, 6042-6051.
[Peddi 2006] Peddi, S.R.; Chattopadhyay, R.; Naidu, C.V.; Izumi, T. The human apurinic/apyrimidinic endonuclease-1 suppresses activation of poly(adp-ribose) polymerase-1 induced by DNA single strand breaks (2006), Toxicology, 224, 44-55.
[Park 2008] Park, W.S.; Ko, E.A.; Jung, I.D.; Son, Y.K.; Kim, H.K.; Kim, N.; Park, S.Y.; Hong, K.W.; Park, Y.M.; Choi, T.H.; Han, J. APE1/Ref-1 promotes the effect of angiotensin II on Ca2+-activated K+ channel in human endothelial cells via suppression of NADPH oxidase (2008), Arch. Pharm. Res., 31, 1291-1301.
[Mundle 2009] Mundle, S.T.; Delaney, J.C.; Essigmann, J.M.; Strauss, P.R. Enzymatic mechanism of human apurinic/apyrimidinic endonuclease against a THF AP site model substrate (2009), Biochemistry, 48, 19-26.
[Dyrkheeva 2008] Dyrkheeva, N.S.; Khodyreva, S.N.; Lavrik, O.I. Interaction of APE1 and other repair proteins with DNA duplexes imitating intermediates of DNA repair and replication (2008), Biochemistry (Moscow), 73, 261-272.
[Guay 2008] Guay, D.; Garand, C.; Reddy, S.; Schmutte, C.; Lebel, M. The human endonuclease III enzyme is a relevant target to potentiate cisplatin cytotoxicity in Y-box-binding protein-1 overexpressing tumor cells (2008), Cancer Sci., 99, 762-769.
[Schmiedel 2009] Schmiedel, R.; Kuettner, E.B.; Keim, A.; Straeter, N.; Greiner-Stoeffele, T. Structure and function of the abasic site specificity pocket of an AP endonuclease from Archaeoglobus fulgidus (2009), DNA Repair, 8, 219-231.
[Lipton 2008] Lipton, A.S.; Heck, R.W.; Primak, S.; McNeill, D.R.; Wilson, D.M.; Ellis, P.D. Characterization of Mg2+ binding to the DNA repair protein apurinic/apyrimidic endonuclease 1 via solid-state 25Mg NMR spectroscopy (2008), J. Am. Chem. Soc., 130, 9332-9341.
[Ibarra 2008] Ibarra, J.R.; Orozco, A.D.; Rojas, J.A.; Lopez, K.; Setlow, P.; Yasbin, R.E.; Pedraza-Reyes, M. Role of the Nfo and ExoA apurinic/apyrimidinic endonucleases in repair of DNA damage during outgrowth of Bacillus subtilis spores (2008), J. Bacteriol., 190, 2031-2038.
[Zhao 2008] Zhao, J.; Gao, F.; Zhang, Y.; Wei, K.; Liu, Y.; Deng, X. Bcl2 inhibits abasic site repair by down-regulating APE1 endonuclease activity (2008), J. Biol. Chem., 283, 9925-9932.
[Zawahir 2009] Zawahir, Z.; Dayam, R.; Deng, J.; Pereira, C.; Neamati, N. Pharmacophore guided discovery of small-molecule human apurinic/apyrimidinic endonuclease 1 inhibitors (2009), J. Med. Chem., 52, 20-32.
[Berquist 2008] Berquist, B.R.; McNeill, D.R.; Wilson, D.M. Characterization of abasic endonuclease activity of human Ape1 on alternative substrates, as well as effects of ATP and sequence context on AP site incision (2008), J. Mol. Biol., 379, 17-27.
[Mantha 2008] Mantha, A.K.; Oezguen, N.; Bhakat, K.K.; Izumi, T.; Braun, W.; Mitra, S. Unusual role of a cysteine residue in substrate binding and activity of human AP-endonuclease 1 (2008), J. Mol. Biol., 379, 28-37.
[Georgiadis 2008] Georgiadis, M.M.; Luo, M.; Gaur, R.K.; Delaplane, S.; Li, X.; Kelley, M.R. Evolution of the redox function in mammalian apurinic/apyrimidinic endonuclease (2008), Mutat. Res., 643, 54-63.
[Garcin 2008] Garcin, E.D.; Hosfield, D.J.; Desai, S.A.; Haas, B.J.; Bjoeras, M.; Cunningham, R.P.; Tainer, J.A. DNA apurinic-apyrimidinic site binding and excision by endonuclease IV (2008), Nat. Struct. Mol. Biol., 15, 515-522.
[Castillo-Acosta 2009] Castillo-Acosta, V.M.; Ruiz-Perez, L.M.; Yang, W.; Gonzalez-Pacanowska, D.; Vidal, A.E. Identification of a residue critical for the excision of 3-blocking ends in apurinic/apyrimidinic endonucleases of the Xth family (2009), Nucleic Acids Res., 37, 1829-1842.
[Bogani 2008] Bogani, F.; Boehmer, P.E. The replicative DNA polymerase of herpes simplex virus 1 exhibits apurinic/apyrimidinic and 5-deoxyribose phosphate lyase activities (2008), Proc. Natl. Acad. Sci. USA, 105, 11709-11714.
[Kim 2010] Kim, S.E.; Gorrell, A.; Rader, S.D.; Lee, C.H. Endoribonuclease activity of human apurinic/apyrimidinic endonuclease 1 revealed by a real-time fluorometric assay (2010), Anal. Biochem., 398, 69-75.
[Li 2010] Li, M.; Zhong, Z.; Zhu, J.; Xiang, D.; Dai, N.; Cao, X.; Qing, Y.; Yang, Z.; Xie, J.; Li, Z.; Baugh, L.; Wang, G.; Wang, D. Identification and characterization of mitochondrial targeting sequence of human apurinic/apyrimidinic endonuclease 1 (2010), J. Biol. Chem., 285, 14871-14881.
[Timofeyeva 2009] Timofeyeva, N.A.; Koval, V.V.; Knorre, D.G.; Zharkov, D.O.; Saparbaev, M.K.; Ishchenko, A.A.; Fedorova, O.S. Conformational dynamics of human AP endonuclease in base excision and nucleotide incision repair pathways (2009), J. Biomol. Struct. Dyn., 26, 637-652.
[Bapat 2010] Bapat, A.; Glass, L.S.; Luo, M.; Fishel, M.L.; Long, E.C.; Georgiadis, M.M.; Kelley, M.R. Novel small molecule inhibitor of Ape1 endonuclease blocks proliferation and reduces viability of glioblastoma cells (2010), J. Pharmacol. Exp. Ther., 334, 988-998.
[Zhang-Akiyama 2009] Zhang-Akiyama, Q.M.; Morinaga, H.; Kikuchi, M.; Yonekura, S.; Sugiyama, H.; Yamamoto, K.; Yonei, S. KsgA, a 16S rRNA adenine methyltransferase, has a novel DNA glycosylase/AP lyase activity to prevent mutations in Escherichia coli (2009), Nucleic Acids Res., 37, 2116-2125.
[Barnes 2009] Barnes, T.; Kim, W.C.; Mantha, A.K.; Kim, S.E.; Izumi, T.; Mitra, S.; Lee, C.H. Identification of apurinic/apyrimidinic endonuclease 1 (APE1) as the endoribonuclease that cleaves c-myc mRNA (2009), Nucleic Acids Res., 37, 3946-3958.
[Kiyonari 2009] Kiyonari, S.; Tahara, S.; Shirai, T.; Iwai, S.; Ishino, S.; Ishino, Y. Biochemical properties and base excision repair complex formation of apurinic/apyrimidinic endonuclease from Pyrococcus furiosus (2009), Nucleic Acids Res., 37, 6439-6453.
[Redrejo-Rodriguez 2009] Redrejo-Rodriguez, M.; Ishchenko, A.A.; Saparbaev, M.K.; Salas, M.L.; Salas, J. African swine fever virus AP endonuclease is a redox-sensitive enzyme that repairs alkylating and oxidative damage to DNA (2009), Virology, 390, 102-109.
[Asano 2011] Asano, R.; Ishikawa, H.; Nakane, S.; Nakagawa, N.; Kuramitsu, S.; Masui, R. An additional C-terminal loop in endonuclease IV, an apurinic/apyrimidinic endonuclease, controls binding affinity to DNA (2011), Acta Crystallogr. Sect. D, 67, 149-155.
[Yu 2010] Yu, E.; Gaucher, S.P.; Hadi, M.Z. Probing conformational changes in Ape1 during the progression of base excision repair (2010), Biochemistry, 49, 3786-3796.
[Kanazhevskaya 2010] Kanazhevskaya, L.Y.; Koval, V.V.; Zharkov, D.O.; Strauss, P.R.; Fedorova, O.S. Conformational transitions in human AP endonuclease 1 and its active site mutant during abasic site repair (2010), Biochemistry, 49, 6451-6461.
[Onyango 2011] Onyango, D.O.; Naguleswaran, A.; Delaplane, S.; Reed, A.; Kelley, M.R.; Georgiadis, M.M.; Sullivan, W.J. Base excision repair apurinic/apyrimidinic endonucleases in apicomplexan parasite Toxoplasma gondii (2011), DNA Repair, 10, 466-475.
[Borjigin 2010] Borjigin, M.; Martinez, B.; Purohit, S.; de la Rosa, G.; Arenaz, P.; Stec, B. Chinese hamster apurinic/apyrimidinic endonuclease (chAPE1) expressed in sf9 cells reveals that its endonuclease activity is regulated by phosphorylation (2010), FEBS J., 277, 4732-4740.
[Lingaraju 2009] Lingaraju, G.M.; Prota, A.E.; Winkler, F.K. Mutational studies of Pa-AGOG DNA glycosylase from the hyperthermophilic crenarchaeon Pyrobaculum aerophilum (2009), DNA Repair, 8, 857-864.
[Gogos 1999] Gogos, A.; Clarke, N.D. Characterization of an 8-oxoguanine DNA glycosylase from Methanococcus jannaschii (1999), J. Biol. Chem., 274, 30447-30450.
[Faucher 2010] Faucher, F.; Wallace, S.S.; Doublié, S. The C-terminal lysine of Ogg2 DNA glycosylases is a major molecular determinant for guanine/8-oxoguanine distinction (2010), J. Mol. Biol., 397, 46-56.
[Chung 2001] Chung, J.H.; Suh, M.J.; Park, Y.I.; Tainer, J.A.; Han, Y.S. Repair activities of 8-oxoguanine DNA glycosylase from Archaeoglobus fulgidus, a hyperthermophilic archaeon (2001), Mutat. Res., 486, 99-111.
[Sartori 2004] Sartori, A.A.; Lingaraju, G.M.; Hunziker, P.; Winkler, F.K.; Jiricny, J. Pa-AGOG, the founding member of a new family of archaeal 8-oxoguanine DNA-glycosylases (2004), Nucleic Acids Res., 32, 6531-6539.
[Lingaraju 2005] Lingaraju, G.M.; Sartori, A.A.; Kostrewa, D.; Prota, A.E.; Jiricny, J.; Winkler, F.K. A DNA glycosylase from Pyrobaculum aerophilum with an 8-oxoguanine binding mode and a noncanonical helix-hairpin-helix structure (2005), Structure, 13, 87-98.
[Manvilla 2013] Manvilla, B.A.; Pozharski, E.; Toth, E.A.; Drohat, A.C. Structure of human apurinic/apyrimidinic endonuclease 1 with the essential Mg2+ cofactor (2013), Acta Crystallogr. Sect. D, 69, 2555-2562.
[Srinivasan 2012] Srinivasan, A.; Wang, L.; Cline, C.J.; Xie, Z.; Sobol, R.W.; Xie, X.Q.; Gold, B. Identification and characterization of human apurinic/apyrimidinic endonuclease-1 inhibitors (2012), Biochemistry, 51, 6246-6259.
[Adhikari 2012] Adhikari, S.; Manthena, P.V.; Kota, K.K.; Karmahapatra, S.K.; Roy, G.; Saxena, R.; Uren, A.; Roy, R. A comparative study of recombinant mouse and human apurinic/apyrimidinic endonuclease (2012), Mol. Cell. Biochem., 362, 195-201.
[Joldybayeva 2014] Joldybayeva, B.; Prorok, P.; Grin, I.R.; Zharkov, D.O.; Ishenko, A.A.; Tudek, B.; Bissenbaev, A.K.; Saparbaev, M. Cloning and characterization of a wheat homologue of apurinic/apyrimidinic endonuclease Ape1L (2014), PLoS ONE, 9, e92963.
[Yan 2017] Yan, Z.; Yuan, Z.; Ni, J.; Gu, L.; Shen, Y. Crystal structure of the crenarchaeal ExoIII AP endonuclease SisExoIII reveals a conserved disulfide bond endowing the protein with thermostability (2017), Biochem. Biophys. Res. Commun., 490, 774-779 .
[Dyrkheeva 2016] Dyrkheeva, N.S.; Lebedeva, N.A.; Lavrik, O.I. AP endonuclease 1 as a key enzyme in repair of apurinic/apyrimidinic sites (2016), Biochemistry (Moscow), 81, 951-967 .
[Dyakonova 2015] Dyakonova, E.S.; Koval, V.V.; Lomzov, A.A.; Ishchenko, A.A.; Fedorova, O.S. The role of His-83 of yeast apurinic/apyrimidinic endonuclease Apn1 in catalytic incision of abasic sites in DNA (2015), Biochim. Biophys. Acta, 1850, 1297-1309 .
[Ilina 2018] Ilina, E.S.; Khodyreva, S.N.; Lavrik, O.I. Unusual interaction of human apurinic/apyrimidinic endonuclease 1 (APE1) with abasic sites via the Schiff-base-dependent mechanism (2018), Biochimie, 150, 88-99 .
[Dyakonova 2018] Dyakonova, E.S.; Koval, V.V.; Lomzov, A.A.; Ishchenko, A.A.; Fedorova, O.S. Apurinic/apyrimidinic endonuclease Apn1 from Saccharomyces cerevisiae is recruited to the nucleotide incision repair pathway Kinetic and structural features (2018), Biochimie, 152, 53-62 .
[Guerreiro 2016] Guerreiro, P.S.; Estacio, S.G.; Antunes, F.; Fernandes, A.S.; Pinheiro, P.F.; Costa, J.G.; Castro, M.; Miranda, J.P.; Guedes, R.C.; Oliveira, N.G. Structure-based virtual screening toward the discovery of novel inhibitors of the DNA repair activity of the human apurinic/apyrimidinic endonuclease 1 (2016), Chem. Biol. Drug Des., 88, 915-925 .
[Kotera 2015] Kotera, N.; Poyer, F.; Granzhan, A.; Teulade-Fichou, M.P. Efficient inhibition of human AP endonuclease 1 (APE1) via substrate masking by abasic site-binding macrocyclic ligands (2015), Chem. Commun. (Camb.), 51, 15948-15951 .
[Kladova 2018] Kladova, O.A.; Bazlekowa-Karaban, M.; Baconnais, S.; Pietrement, O.; Ishchenko, A.A.; Matkarimov, B.T.; Iakovlev, D.A.; Vasenko, A.; Fedorova, O.S.; Le Cam, E.; Tudek, B.; Kuznetsov, N.A.; Saparbaev, M. The role of the N-terminal domain of human apurinic/apyrimidinic endonuclease 1, APE1, in DNA glycosylase stimulation (2018), DNA Repair, 64, 10-25 .
[Kuznetsov 2015] Kuznetsov, N.A.; Kladova, O.A.; Kuznetsova, A.A.; Ishchenko, A.A.; Saparbaev, M.K.; Zharkov, D.O.; Fedorova, O.S. Conformational dynamics of DNA repair by Escherichia coli endonuclease III (2015), J. Biol. Chem., 290, 14338-14349 .
[Miroshnikova 2016] Miroshnikova, A.D.; Kuznetsova, A.A.; Vorobjev, Y.N.; Kuznetsov, N.A.; Fedorova, O.S. Effects of mono- and divalent metal ions on DNA binding and catalysis of human apurinic/apyrimidinic endonuclease 1 (2016), Mol. Biosyst., 12, 1527-1539 .
[Kuznetsov 2016] Kuznetsov, N.A.; Kupryushkin, M.S.; Abramova, T.V.; Kuznetsova, A.A.; Miroshnikova, A.D.; Stetsenko, D.A.; Pyshnyi, D.V.; Fedorova, O.S. New oligonucleotide derivatives as unreactive substrate analogues and potential inhibitors of human apurinic/apyrimidinic endonuclease APE1 (2016), Mol. Biosyst., 12, 67-75 .
[Roychoudhury 2017] Roychoudhury, S.; Nath, S.; Song, H.; Hegde, M.L.; Bellot, L.J.; Mantha, A.K.; Sengupta, S.; Ray, S.; Natarajan, A.; Bhakat, K.K. Human apurinic/apyrimidinic endonuclease (APE1) is acetylated at DNA damage sites in chromatin, and acetylation modulates its DNA repair activity (2017), Mol. Cell. Biol., 37, e00401-16 .
[Kuznetsova 2018a] Kuznetsova, A.A.; Fedorova, O.S.; Kuznetsov, N.A. Kinetic features of 30-50 exonuclease activity of human AP-endonuclease APE1 (2018), Molecules, 23, E2101 .
[Beaver 2015] Beaver, J.M.; Lai, Y.; Xu, M.; Casin, A.H.; Laverde, E.E.; Liu, Y. AP endonuclease 1 prevents trinucleotide repeat expansion via a novel mechanism during base excision repair (2015), Nucleic Acids Res., 43, 5948-5960 .
[Kuznetsova 2018b] Kuznetsova, A.A.; Matveeva, A.G.; Milov, A.D.; Vorobjev, Y.N.; Dzuba, S.A.; Fedorova, O.S.; Kuznetsov, N.A. Substrate specificity of human apurinic/apyrimidinic endonuclease APE1 in the nucleotide incision repair pathway (2018), Nucleic Acids Res., 46, 11454-11465 .
[Turgimbayeva 2018] Turgimbayeva, A.; Abeldenov, S.; Zharkov, D.O.; Ishchenko, A.A.; Ramankulov, Y.; Saparbaev, M.; Khassenov, B. Characterization of biochemical properties of an apurinic/apyrimidinic endonuclease from Helicobacter pylori (2018), PLoS ONE, 13, e0202232 .
[Khanam 2015] Khanam, T.; Shukla, A.; Rai, N.; Ramachandran, R. Critical determinants for substrate recognition and catalysis in the M. tuberculosis class II AP-endonuclease/3'-5' exonuclease III (2015), Biochim. Biophys. Acta, 1854, 505-516 .